Vmn1r36 (MGI:MGI:2159443)
Organism: Mus musculus
Type: Gene Ontology causal activity model

Annotated activities:
- Vmn1r36 acts causally upstream of or within response to pheromone [PMID 11802169]
- Vmn1r36 has pheromone binding [PMID 11802169]
- Vmn1r36 has pheromone receptor activity [PMID 11802169]
Other statements:
- Vmn1r36 (located in plasma membrane) [PMID 11802169]